Pathway: selenocysteinyl-tRNA(Sec) biosynthesis
Organism: Salmonella typhi

Class: Aminoacyl-tRNA biosynthesis

Sub-pathway: L-seryl-tRNA(Sec) from L-serine and tRNA(Sec)
Step 1 of 1: Serine--tRNA ligase, gene serS (STY0961), UniProt P67564, EC 6.1.1.11
  tRNA(Ser) + L-serine + ATP = L-seryl-tRNA(Ser) + AMP + diphosphate + H(+) [RHEA:12292]
  tRNA(Sec) + L-serine + ATP = L-seryl-tRNA(Sec) + AMP + diphosphate + H(+) [RHEA:42580]
  Location: Cytoplasm
  Evidence for the pathway: by sequence model

Sub-pathway: selenocysteinyl-tRNA(Sec) from L-seryl-tRNA(Sec) (bacterial route)
Step 1 of 1: L-seryl-tRNA(Sec) selenium transferase, gene selA (STY4113), UniProt Q8Z2D8, EC 2.9.1.1
  L-seryl-tRNA(Sec) + selenophosphate + H(+) = L-selenocysteinyl-tRNA(Sec) + phosphate [RHEA:22728]
  Cofactors: pyridoxal 5'-phosphate
  Location: Cytoplasm
  Evidence for the pathway: by sequence model
